Organism: Acinetobacter baumannii (strain SDF)

Sub-pathway: dimethylallyl diphosphate from (2E)-4-hydroxy-3-methylbutenyl diphosphate
Step 1 of 1: 4-hydroxy-3-methylbut-2-enyl diphosphate reductase, gene ispH (ABSDF0323), UniProt B0VQ53, EC 1.17.7.4
  isopentenyl diphosphate + 2 oxidized [2Fe-2S]-[ferredoxin] + H2O = (2E)-4-hydroxy-3-methylbut-2-enyl diphosphate + 2 reduced [2Fe-2S]-[ferredoxin] + 2 H(+) [RHEA:24488]
  dimethylallyl diphosphate + 2 oxidized [2Fe-2S]-[ferredoxin] + H2O = (2E)-4-hydroxy-3-methylbut-2-enyl diphosphate + 2 reduced [2Fe-2S]-[ferredoxin] + 2 H(+) [RHEA:24825]
  Cofactors: [4Fe-4S] cluster
  Evidence for the pathway: by sequence model

Pathway: dimethylallyl diphosphate biosynthesis (isoprenoid biosynthesis) in Acinetobacter baumannii (strain SDF).
